Organism: Mus musculus
Source: miRTarBase
Content: experimentally tested microRNA to target interactions; genes are those of the organism named

Repressed targets with strong evidence (10):
- Vim (vimentin): qRT-PCR, Western blot; PMID 26581634
- Nog (noggin): ChIP-seq, Immunofluorescence, Immunohistochemistry, Luciferase reporter assay, Microarray, qRT-PCR, Western blot (site UACUUAUUAAAAGGUCAGUAUUA, UACUUAUUAAAAGGUGUCAUAAU); PMID 23863486
- Reln (reelin): Immunoblot, Luciferase reporter assay, Western blot,  (site aaUAUCAGUUACAGUCAGUAUUg, ggCAUU-UUAGC--ACAGUAUUg); PMID 25604249
- Flt1 (FMS-like tyrosine kinase 1): Luciferase reporter assay; PMID 21115742
- Zeb1 (zinc finger E-box binding homeobox 1): qRT-PCR, Luciferase reporter assay; Reporter assay; Luciferase reporter assay, Northern blot, qRT-PCR, Western blot; ELISA, Flow, Luciferase reporter assay, Western blot (site augcUAAAUCCGCUUCAGUAUUu, augcUAAAUCCGCUUGCAUGCAu); PMID 19787069, 21049046, 23765281, 27780142
- Bmi1 (Bmi1 proto-oncogene, polycomb ring finger): Luciferase reporter assay, qRT-PCR (site UGACAUAACAGGAAACAGUAUUG); PMID 24375660
- Jun (Jun proto-oncogene, AP-1 transcription factor subunit): Luciferase reporter assay, Western blot; PMID 27166182
- Zfpm2 (zinc finger protein, multitype 2): Immunohistochemistry, qRT-PCR, Western blot; PMID 23788640
- Sox2 (SRY (sex determining region Y)-box 2): ChIP-seq, Luciferase reporter assay, qRT-PCR, Western blot, Soft agar assay, sphere assay (site UAAUACUG, TGACGCGU); PMID 24658157
- Zeb2 (zinc finger E-box binding homeobox 2): qRT-PCR, Luciferase reporter assay; Reporter assay; Luciferase reporter assay (site gtgtTCTTTGAAGCACCCGTGTCAGTATTA); qRT-PCR, Luciferase reporter assay, Other, Reporter assay; PMID 19787069, 21049046, 24245745, 18381893

Weak evidence from HITS-CLIP, PMID 21258322 (3):
Bri3bp, Sh2d4a, Zfp459

Weak evidence from HITS-CLIP, PMID 23142080 (5):
- Foxn3 (forkhead box N3)
- Mphosph9 (M-phase phosphoprotein 9)
- Mtf2 (metal response element binding transcription factor 2)
- Rassf10 (Ras association (RalGDS/AF-6) domain family (N-terminal) member 10)
- Senp5 (SUMO/sentrin specific peptidase 5)

Weak evidence from HITS-CLIP, PMID 23597149 (2):
Fhod1, Ogfod1

Weak evidence from HITS-CLIP, PMID 25083871 (10):
- Rdh10 (retinol dehydrogenase 10 (all-trans))
- Ints6l (integrator complex subunit 6 like)
- Cradd (CASP2 and RIPK1 domain containing adaptor with death domain)
- Ikzf5 (IKAROS family zinc finger 5)
- Plxnc1 (plexin C1)
- Rnf166 (ring finger protein 166)
- Map2 (microtubule-associated protein 2)
- Pkib (protein kinase inhibitor beta, cAMP dependent, testis specific)
- St3gal2 (ST3 beta-galactoside alpha-2,3-sialyltransferase 2)
- Mgat3 (mannoside acetylglucosaminyltransferase 3)

Weak evidence from RNA-seq, PMID 37520581 (1):
Cd274

microRNA: mmu-miR-200c-3p
